Pathway: chlorophyll biosynthesis
Organism: Prochlorococcus marinus (strain AS9601)

Class: Porphyrin-containing compound metabolism

Member: Glutamyl-tRNA reductase, gene hemA (A9601_08301), UniProt A2BQQ3, EC 1.2.1.70
  (S)-4-amino-5-oxopentanoate + tRNA(Glu) + NADP(+) = L-glutamyl-tRNA(Glu) + NADPH + H(+) [RHEA:12344]
  Evidence for the pathway: by sequence model
Member: Porphobilinogen deaminase, gene hemC (A9601_05521), UniProt A2BPX7, EC 2.5.1.61
  4 porphobilinogen + H2O = hydroxymethylbilane + 4 NH4(+) [RHEA:13185]
  Cofactors: dipyrromethane
  Function: Tetrapolymerization of the monopyrrole PBG into the hydroxymethylbilane pre-uroporphyrinogen in several discrete steps.
  Evidence for the pathway: by sequence model
Member: Glutamate-1-semialdehyde 2,1-aminomutase, gene hemL (A9601_05391), UniProt A2BPW6, EC 5.4.3.8
  (S)-4-amino-5-oxopentanoate = 5-aminolevulinate [RHEA:14265]
  Cofactors: pyridoxal 5'-phosphate
  Location: Cytoplasm
  Evidence for the pathway: by sequence model
